Reaction class: C5a-C8y:O5a+*-*+C8y:C1c+C2b-C1c+C8x; C6a-C8y:O6a+*-*+C8y:C2c+O6a-C8y+O1a
KEGG reaction class RC01308 (atom-type changes at the reaction centre, the different atoms and the matched atoms)

Substrate-product pairs
- 2,3-Dihydroxy-p-cumate / 2-Hydroxy-3-carboxy-6-oxo-7-methylocta-2,4-dienoate
- 2,3-Dihydroxy-1,1,1-trichloro-2,2-bis(4'-chlorophenyl)ethane / 6-Oxo-2-hydroxy-7-(4'-chlorophenyl)-3,8,8,8-tetrachloroocta-2E,4E-dienoate

Reactions
- 2,3-Dihydroxy-p-cumate + Oxygen <=> 2-Hydroxy-3-carboxy-6-oxo-7-methylocta-2,4-dienoate (R05248)
- 2,3-Dihydroxy-1,1,1-trichloro-2,2-bis(4'-chlorophenyl)ethane + Oxygen <=> 6-Oxo-2-hydroxy-7-(4'-chlorophenyl)-3,8,8,8-tetrachloroocta-2E,4E-dienoate (R05257)

Pathways
- Xylene degradation (rn00622)
- Metabolic pathways (rn01100)
- Microbial metabolism in diverse environments (rn01120)
- Degradation of aromatic compounds (rn01220)

Orthologs
- 2,3-dihydroxy-p-cumate/2,3-dihydroxybenzoate 3,4-dioxygenase [EC:1.13.11.- 1.13.11.14] (K10621)
